Reaction: cis-3-oxooctadec-9-enoyl-acp (MNXM10995) + CO2 (MNXM13) + ACP (MNXM740696) = cis-hexadec-7-enoyl-acp (MNXM6217) + Malonyl-acyl-carrierprotein- (MNXM731940)
Not balanced or not checked.
Compounds:
- cis-3-oxooctadec-9-enoyl-acp (MNXM10995; seedM:cpd16634)
- CO2 (MNXM13; chebi:16526), CO2, charge 0, SMILES O=C=O
- ACP (MNXM740696; seedM:cpd11493)
- cis-hexadec-7-enoyl-acp (MNXM6217; seedM:cpd16625)
- Malonyl-acyl-carrierprotein- (MNXM731940; seedM:cpd11492)

The same reaction in each source database:
- ModelSEED: Malonyl-acyl-carrierprotein- + cis-hexadec-7-enoyl-acp = CO2 + ACP + cis-3-oxooctadec-9-enoyl-acp

Names: 3oxoacyl-acp synthase (c18:1(c9)); C18:1(C9)-3OXOACP-SYNTHASE-RXN

Source identifiers: ModelSEED rxn12327
MetaNetX MNXR136904
